RHEA:65088: asperaculane E + reduced [NADPH--hemoprotein reductase] + O2 = asperaculane G + oxidized [NADPH--hemoprotein reductase] + H2O + H(+)

Participants:
- asperaculane E [asperaculane E(1−)]: CHEBI:155909; formula C15H21O3, charge -1; SMILES CC1=CC[C@@H]2/C(=C(\C)C(=O)[O-])CC[C@@]2(C)[C@@H](O)C1
- reduced [NADPH--hemoprotein reductase]: GENERIC:11964; reactive part FMNH2 (CHEBI:57618)
- O2 [dioxygen]: CHEBI:15379; formula O2, charge 0; SMILES O=O
- asperaculane G [asperaculane G(1−)]: CHEBI:155911; formula C15H21O4, charge -1; SMILES CC1=CC[C@@H]2/C(=C(\C)C(=O)[O-])C[C@@H](O)[C@@]2(C)[C@@H](O)C1
- oxidized [NADPH--hemoprotein reductase]: GENERIC:11965; reactive part FMN (CHEBI:58210)
- H2O [water]: CHEBI:15377; formula H2O, charge 0; SMILES O
- H(+) [hydron]: CHEBI:15378; formula H, charge 1; SMILES [H+]
Reaction SMILES (left to right): [H][C@]12CC=C(C)C[C@H](O)[C@]1(C)CC/C2=C(/C)C(=O)[O-].CC1=C(C)C=C2C(=C1)NC1=C(NC(=O)NC1=O)N2C[C@H](O)[C@H](O)[C@H](O)COP(=O)([O-])[O-].O=O>>[H][C@]12CC=C(C)C[C@H](O)[C@]1(C)[C@H](O)C/C2=C(/C)C(=O)[O-].CC1=C(C)C=C2C(=C1)/N=C1/C(=O)[N-]C(=O)N=C1N2C[C@H](O)[C@H](O)[C@H](O)COP(=O)([O-])[O-].[H]O[H].[H+]
Status: approved, chemically balanced.
Comment: RHEA:65088 part of RHEA:65084

Enzymes curated in Swiss-Prot (1 proteins, 1 organisms):
- Aspergillus aculeatus (strain ATCC 16872 / CBS 172.66 / WB 5094): aneG, Cytochrome P450 monooxygenase aneG (A0A1L9WUV2; physiological direction left-to-right; experimental; PMID:31618514)

Literature: PMID:31618514
